septacidin biosynthesis (MetaCyc pathway; reactions matched in BKMS-react)

-  (EC 2.3.1): 14-methylpentadecanoate + SEP-384 = septacidin + H2O
   note: natural substrates
   ids: MetaCyc RXN-23131
- no enzyme assigned: SEP-327 + glycine = SEP-384 + H2O
   note: natural substrates
   ids: MetaCyc RXN-23132
-  (EC 2.6.1): 6-N-(4'-dehydro-L-glycero-beta-D-manno-heptosyl)-adenine + L-glutamate = 6-N-(4'-amino-L-glycero-beta-D-manno-heptosyl)-adenine + 2-oxoglutarate
   note: natural substrates
   ids: MetaCyc RXN-23136
-  (EC 2.4.99): AMP + ADP-L-glycero-beta-D-manno-heptose = SEP-540 + ADP + H+
   note: natural substrates
   ids: MetaCyc RXN-23137
-  (EC 5.1.3): 6-N-(4'-amino-L-glycero-beta-D-manno-heptosyl)-adenine = SEP-327
   note: natural substrates
   ids: MetaCyc RXN-23133
-  (EC 3.2.1): SEP-540 + H2O = SEP-328 + D-ribose 5-phosphate
   note: natural substrates
   ids: MetaCyc RXN-23134
-  (EC 1.1.1): SEP-328 + NADP+ = 6-N-(4'-dehydro-L-glycero-beta-D-manno-heptosyl)-adenine + NADPH + H+
   note: natural substrates
   ids: MetaCyc RXN-23135
Gene names in square brackets are Swiss-Prot proteins with that EC number.